Diet-derived transmission of MicroRNAs from host plant into honey bee Midgut
Diet-derived transmission of MicroRNAs from host plant into honey bee Midgut. Leila Gharehdaghi, et al. BMC Genomics. 2021;22:587. PMC8336336, F6

KEGG enrichment analysis of the wnt signaling pathway in honeybee by KOBAS 3.0 online tool (http://kobas.cbi.pku.edu.cn) and []. Regulation of the wnt signaling pathway in honeybee midgut by exogenous let-7 g via targeting genes: GB54903 and GB49269. Red box represent genes identified in our study. The genes in green background represent the species specific genes (Apis mellifera)

Text mining of the figure suggests these Homo sapiens genes: CER1, SOST, LRP6, LRP5, BAMBI, STOM, RYK, INVS, DAAM1, APC, SIAH1, RHOA, SKP1, ROCK2, CUL1, CBY1, SMAD4, SMAD3, NLK
